histone acetyltransferase 1
KEGG ortholog K11303
Symbol: HAT1, KAT1
EC: 2.3.1.48

Pathways
* Neutrophil extracellular trap formation (map04613)
* Alcoholism (map05034)

Functional classification
* KEGG Orthology (KO) > Brite Hierarchies > Protein families: genetic information processing > Chromosome and associated proteins
* Enzymes > 2. Transferases > 2.3  Acyltransferases > 2.3.1  Transferring groups other than aminoacyl groups > 2.3.1.48  histone acetyltransferase
* Chromosome and associated proteins > Eukaryotic type > Histone modification proteins > HATs (histone acetyltransferases)
* Chromosome and associated proteins > Eukaryotic type > Histone modification proteins > HAT complexes > HATB complex

Genes in model organisms
* Homo sapiens (human): HAT1
* Mus musculus (house mouse): Hat1
* Drosophila melanogaster (fruit fly): Hat1
* Caenorhabditis elegans (nematode): hat-1
* Saccharomyces cerevisiae (budding yeast): HAT1
* Arabidopsis thaliana (thale cress): HAG2
* Rattus norvegicus (rat): Hat1
* Danio rerio (zebrafish): hat1
* Schizosaccharomyces pombe (fission yeast): hat1
* Oryza sativa japonica (Japanese rice): HATB

Cross-references
* GO: 0004402

References
* Makowski AM et al. Effects of acetylation of histone H4 at lysines 8 and 16 on activity of the Hat1 histone acetyltransferase. J Biol Chem 276:43499-502 (2001) doi:10.1074/jbc.C100549200
* Verreault A et al. Nucleosomal DNA regulates the core-histone-binding subunit of the human Hat1 acetyltransferase. Curr Biol 8:96-108 (1998) PMID:9427644
